rno-miR-127-3p
Rattus norvegicus, miRTarBase

Content: experimentally tested microRNA to target interactions; genes are those of the organism named

Repressed targets with strong evidence (1):
- Bcl6 (BCL6, transcription repressor): Western blot; PMID 18942116
